esculetin
Rattus norvegicus, Comparative Toxicogenomics Database, MeSH C007628

Esculetin results in decreased expression of protein:
- Ccnd1, Cdk2, Cdk4 (PMID 21600278)

Esculetin results in increased phosphorylation of protein:
- Mapk1, Mapk3 (PMID 21600278)

Esculetin results in increased expression of protein:
- Cdkn1a (PMID 21600278)

Interactions in context:
- esculetin inhibits the reaction [Dietary Fats results in increased expression of AGTR1A mRNA] (PMID 28946194)
- esculetin inhibits the reaction [[Streptozocin co-treated with Dietary Fats] results in increased expression of AGTR1A mRNA] (PMID 28946194)
- esculetin inhibits the reaction [Dietary Fats results in increased expression of AGTR2 mRNA] (PMID 28946194)
- esculetin promotes the reaction [[Streptozocin co-treated with Dietary Fats] results in increased expression of AGTR2 mRNA] (PMID 28946194)
- esculetin inhibits the reaction [Streptozocin results in decreased expression of BMP6 mRNA] (PMID 21450970)
- esculetin inhibits the reaction [Doxorubicin results in decreased expression of CAT mRNA] (PMID 38567888)
- esculetin promotes the reaction [CDKN1A protein binds to CDK2 protein] (PMID 21600278)
- SB 203580 inhibits the reaction [esculetin results in decreased expression of CDK2 protein] (PMID 21600278)
- esculetin promotes the reaction [CDKN1A protein binds to CDK4 protein] (PMID 21600278)
- SB 203580 inhibits the reaction [esculetin results in decreased expression of CDK4 protein] (PMID 21600278)
- SB 203580 inhibits the reaction [esculetin results in increased expression of CDKN1A protein] (PMID 21600278)
- esculetin inhibits the reaction [Streptozocin results in increased expression of FN1 mRNA] (PMID 21450970)
- esculetin inhibits the reaction [Streptozocin results in increased expression of FN1 protein] (PMID 21450970)
- 2-(2-amino-3-methoxyphenyl)-4H-1-benzopyran-4-one inhibits the reaction [esculetin results in increased phosphorylation of MAPK1 protein] (PMID 21600278)
- SB 203580 inhibits the reaction [esculetin results in increased phosphorylation of MAPK1 protein] (PMID 21600278)
- 2-(2-amino-3-methoxyphenyl)-4H-1-benzopyran-4-one inhibits the reaction [esculetin results in increased phosphorylation of MAPK3 protein] (PMID 21600278)
- SB 203580 inhibits the reaction [esculetin results in increased phosphorylation of MAPK3 protein] (PMID 21600278)
- esculetin inhibits the reaction [Streptozocin results in increased expression of MMP13 mRNA] (PMID 21450970)
- esculetin inhibits the reaction [Dietary Fats results in decreased expression of NOS3 mRNA] (PMID 28946194)
- esculetin inhibits the reaction [[Streptozocin co-treated with Dietary Fats] results in decreased expression of NOS3 mRNA] (PMID 28946194)
- esculetin inhibits the reaction [Streptozocin results in decreased expression of PPARG protein] (PMID 21450970)
- esculetin inhibits the reaction [Streptozocin results in increased expression of PPARG protein] (PMID 21450970)
- esculetin inhibits the reaction [Streptozocin results in increased expression of TGFB1 protein] (PMID 21450970)
- UGT2B15 protein results in increased metabolism of esculetin (PMID 7574722)
- esculetin inhibits the reaction [Dietary Fats results in increased expression of USP16 mRNA] (PMID 28946194)
- esculetin inhibits the reaction [[Streptozocin co-treated with Dietary Fats] results in increased expression of USP16 mRNA] (PMID 28946194)
- esculetin inhibits the reaction [Dietary Fats results in increased expression of USP22 mRNA] (PMID 28946194)
- esculetin inhibits the reaction [[Streptozocin co-treated with Dietary Fats] results in increased expression of USP22 mRNA] (PMID 28946194)
- esculetin inhibits the reaction [Dietary Fats results in increased expression of VCAM1 mRNA] (PMID 28946194)
- esculetin inhibits the reaction [[Streptozocin co-treated with Dietary Fats] results in increased expression of VCAM1 mRNA] (PMID 28946194)

Effects on cell and tissue processes:
- esculetin inhibits the reaction [[Carbon Tetrachloride affects cholesterol homeostasis] which results in decreased abundance of Cholesterol, HDL], in Serum (PMID 27185181)
- esculetin inhibits the reaction [[Carbon Tetrachloride affects cholesterol homeostasis] which results in increased abundance of Cholesterol, LDL], in Serum (PMID 27185181)
- esculetin inhibits the reaction [[Carbon Tetrachloride affects cholesterol homeostasis] which results in increased abundance of Cholesterol, VLDL], in Serum (PMID 27185181)
- esculetin inhibits the reaction [Dietary Fats results in decreased cholesterol homeostasis], in Plasma (PMID 28946194)
- esculetin inhibits the reaction [[Dietary Fats results in decreased cholesterol homeostasis] which results in increased abundance of Cholesterol], in Plasma (PMID 28946194)
- esculetin inhibits the reaction [[Streptozocin co-treated with Dietary Fats] results in decreased cholesterol homeostasis], in Plasma (PMID 28946194)
- esculetin inhibits the reaction [[[Streptozocin co-treated with Dietary Fats] results in decreased cholesterol homeostasis] which results in increased abundance of Cholesterol], in Plasma (PMID 28946194)
- esculetin inhibits the reaction [Dietary Fats results in decreased glucose homeostasis], in Plasma (PMID 28946194)
- esculetin inhibits the reaction [[Dietary Fats results in decreased glucose homeostasis] which results in increased abundance of Blood Glucose], in Plasma (PMID 28946194)
- esculetin inhibits the reaction [[Streptozocin co-treated with Dietary Fats] results in decreased glucose homeostasis], in Plasma (PMID 28946194)
- esculetin inhibits the reaction [[[Streptozocin co-treated with Dietary Fats] results in decreased glucose homeostasis] which results in increased abundance of Blood Glucose], in Plasma (PMID 28946194)
- esculetin inhibits the reaction [[Doxorubicin affects glutathione metabolic process] which results in decreased abundance of Glutathione], in Liver (PMID 38567888)
- esculetin inhibits the reaction [Dietary Fats results in increased histone H2B conserved C-terminal lysine ubiquitination], in Aorta, Thoracic (PMID 28946194)
- esculetin inhibits the reaction [[Dietary Fats results in increased histone H2B conserved C-terminal lysine ubiquitination] which binds to AGTR1A promoter], in Aorta, Thoracic (PMID 28946194)
- esculetin inhibits the reaction [[Dietary Fats results in increased histone H2B conserved C-terminal lysine ubiquitination] which binds to AGTR2 promoter], in Aorta, Thoracic (PMID 28946194)
- esculetin inhibits the reaction [[Dietary Fats results in increased histone H2B conserved C-terminal lysine ubiquitination] which binds to CCL2 promoter], in Aorta, Thoracic (PMID 28946194)
- esculetin inhibits the reaction [[Streptozocin co-treated with Dietary Fats] results in increased histone H2B conserved C-terminal lysine ubiquitination], in Aorta, Thoracic (PMID 28946194)
- esculetin inhibits the reaction [[[Streptozocin co-treated with Dietary Fats] results in increased histone H2B conserved C-terminal lysine ubiquitination] which binds to CCL2 promoter], in Aorta, Thoracic (PMID 28946194)
- esculetin inhibits the reaction [[[Streptozocin co-treated with Dietary Fats] results in increased histone H2B conserved C-terminal lysine ubiquitination] which binds to TGFB1 promoter], in Aorta, Thoracic (PMID 28946194)
- esculetin inhibits the reaction [[Doxorubicin results in increased lipid oxidation] which results in increased abundance of Malondialdehyde], in Liver (PMID 38567888)
- esculetin inhibits the reaction [[Streptozocin co-treated with Dietary Fats] results in increased negative regulation of insulin secretion], in Plasma (PMID 28946194)
- esculetin inhibits the reaction [Dietary Fats results in increased positive regulation of collagen biosynthetic process], in Aorta, Thoracic (PMID 28946194)
- esculetin inhibits the reaction [[Streptozocin co-treated with Dietary Fats] results in increased positive regulation of collagen biosynthetic process], in Aorta, Thoracic (PMID 28946194)
- esculetin inhibits the reaction [Dietary Fats results in increased positive regulation of insulin secretion], in Plasma (PMID 28946194)
- esculetin inhibits the reaction [Dietary Fats inhibits the reaction [Acetylcholine inhibits the reaction [Phenylephrine results in increased positive regulation of vasoconstriction]]], in Aorta, Thoracic (PMID 28946194)
- esculetin inhibits the reaction [Dietary Fats promotes the reaction [AGT protein modified form results in increased positive regulation of vasoconstriction]], in Aorta, Thoracic (PMID 28946194)
- esculetin inhibits the reaction [[Streptozocin co-treated with Dietary Fats] inhibits the reaction [Acetylcholine inhibits the reaction [Phenylephrine results in increased positive regulation of vasoconstriction]]], in Aorta, Thoracic (PMID 28946194)
- esculetin inhibits the reaction [[Streptozocin co-treated with Dietary Fats] promotes the reaction [AGT protein modified form results in increased positive regulation of vasoconstriction]], in Aorta, Thoracic (PMID 28946194)
- esculetin inhibits the reaction [[Carbon Tetrachloride affects triglyceride homeostasis] which results in increased abundance of Triglycerides], in Serum (PMID 27185181)
- esculetin inhibits the reaction [Dietary Fats results in decreased triglyceride homeostasis], in Plasma (PMID 28946194)
- esculetin inhibits the reaction [[Dietary Fats results in decreased triglyceride homeostasis] which results in increased abundance of Triglycerides], in Plasma (PMID 28946194)
- esculetin inhibits the reaction [[Streptozocin co-treated with Dietary Fats] results in decreased triglyceride homeostasis], in Plasma (PMID 28946194)
- esculetin inhibits the reaction [[[Streptozocin co-treated with Dietary Fats] results in decreased triglyceride homeostasis] which results in increased abundance of Triglycerides], in Plasma (PMID 28946194)
